Pathway figure: Iron homeostasis in absorptive enterocytes, macrophages, erythroblasts, and hepatocytes and its routes of circulation in the organism
Paper: Molecular insights into the regulation of iron metabolism during the prenatal and early postnatal periods. Paweł Lipiński, et al. Cell Mol Life Sci. 2013 Jan;70(1):23-38. PMC3535349, F1
Automatic matches of the figure's words to Homo sapiens gene names (unchecked): HEPH, FES, TFR2, HFE, PCBP1

Caption: Iron homeostasis in absorptive enterocytes, macrophages, erythroblasts, and hepatocytes and its routes of circulation in the organism. Non-heme iron absorption occurs in intestinal epithelial cells (enterocytes) in the duodenum. The first step in the transport of iron across the apical membrane of enterocytes is ferric (Fe3+) to ferrous (Fe2+) iron reduction, catalyzed by the membrane-associated ferrireductase DcytB. Ferrous iron is subsequently transported into the enterocyte via the divalent metal transporter 1 (DMT1)-dependent pathway. Heme, another source of dietary iron, is also taken up by enterocytes, although its receptor/transporter has not been fully characterized. A proton-coupled folate transporter/heme carrier protein 1 (PCFT/HCP1) has been proposed as being primarily responsible for heme uptake, but recent data show that it mainly serves as a folate transporter and has a lower affinity for heme. After uptake, heme is catabolized by inducible heme oxygenase 1 (HO-1)—to iron, biliverdin, and carbon monoxide. The released iron is subsequently used for cellular needs (e.g., for iron–sulfur cluster biogenesis in mitochondria), stored inside the cell in ferritin (which probably requires the chaperone PCBP1 (poly (rC) binding protein 1) to delivers iron to Ft), or exported into the circulation by the iron exporter ferroportin (Fpn). Iron export from enterocytes also requires hephaestin (Heph), a multicopper oxidase, which oxidizes Fe2+ to Fe3+, prior to iron binding by transferrin in the blood (Tf). Iron bound to transferrin is taken up by most cells via receptor-mediated endocytosis. There are two known transferrin receptors (TfRs): TfR1, which is present in all cell types, and TfR2 mostly expressed in hepatocytes. To prevent heme toxicity and cell death, hematopoietic and most non-hematopoietic cells express feline leukemia virus subgroup C cellular receptor (FLVCR1), which mediates heme export. This is of particular importance in the removal of heme from erythroid progenitor cells that have a high iron requirement (e.g., by increased TfR1 expression) for hemoglobin (Hb) production. Heme present in the blood circulation is cleared by hemopexin (Hp). The heme–hemopexin complex is taken up by hepatocytes and macrophages of the reticuloendothelial system via CD91-mediated endocytosis. Since there is no natural pathway to excrete excess iron from the organism and iron uptake is limited, the recycling of iron from heme released from red blood cells after erythrophagocytosis is the main source of the element to fulfil daily requirements. Iron trafficking is controlled by the key iron regulatory hormone hepcidin. Its expression, which takes place mainly in hepatocytes, is precisely regulated and depends, e.g., on transferrin saturation. Hepcidin can bind to Fpn, causing its internalization and degradation, hence decreasing iron export from enterocytes and other cell types into the plasma
